MNXR114435: protoviolaceinate,NADPH:O2 oxidoreductase

Reaction: H(+) + O2 + NADPH + protoviolaceinate = NADP(+) + violaceinate + H2O
Mass and charge balanced.
EC numbers: 1.14.13.-; 1.14.13.224 (violacein synthase)

The same reaction in each source database:
- KEGG R11135 (protoviolaceinate,NADPH:O2 oxidoreductase): Protoviolaceinic acid + Oxygen + NADPH + H+ <=> Violaceinic acid + NADP+ + H2O
- Rhea 49120: protoviolaceinate + NADPH + O2 + H(+) = violaceinate + NADP(+) + H2O
- ModelSEED rxn23603 (violaceinate synthase; RXN-13342.c): NADPH + O2 + H+ + protoviolaceinate = H2O + NADP + violaceinate
